Category: Welander Distal Myopathy
Organism: Homo sapiens
Source: DisGeNet, disease

Members (3):
1. MYH7, TIA1, TTN